TCB2 (SGD:S000005031)
Organism: Saccharomyces cerevisiae S288C
Type: Gene Ontology causal activity model

Annotated activities:
- TCB2 has lipid binding [direct assay: PMID 22250200]
- TCB2 acts in endoplasmic reticulum membrane organization [genetic interaction: PMID 23237950]
- TCB2 acts in regulation of phosphatidylinositol dephosphorylation [genetic interaction: PMID 23237950]
- TCB2 acts in maintenance of protein localization in endoplasmic reticulum [genetic interaction: PMID 41948883]
Other statements:
- TCB2 (located in cell periphery) [high throughput direct assay: PMID 26928762]
- TCB2 (located in cellular bud) [direct assay: PMID 13679573]
- TCB2 (located in cortical endoplasmic reticulum) [direct assay: PMID 22250200]
- TCB2 (located in endoplasmic reticulum) [high throughput direct assay: PMID 26928762]